Ligand: HTR4
Organism: Homo sapiens
Protein name: 5-hydroxytryptamine receptor 4

Receptors in cell-cell communication lists:
- GPR37 (Prosaposin receptor GPR37): listed by Cellinker (via LIANA)